ICI 89406
organism not stated, Comparative Toxicogenomics Database, MeSH C025716

Interactions in context:
- ICI 89406 binds to and results in decreased activity of ADRB1 protein (PMID 12732361)
